Complex: KIF3A-PKD2-PKHD1 complex
Species: Canis lupus familiaris
Database: CORUM
Description: The results show that Kif3a but not Kif3b was coimmunoprecipitated by both FPC and PC2 antibodies. This indicates that Kif3a is likely to be one of the molecular candidates mediating the interaction between FPC and PC2. Disruption of either FPC or the PC1/PC2 complex at the primary cilium results in defects in mechanosensation of fluid flow.
Synonyms: Pkd2-Fpc-Kif3a complex
Functions: cation transmembrane transporter activity; cation transport; ion channel activity; cellular metal ion homeostasis; detection of mechanical stimulus; response to mechanical stimulus; plasma membrane
Disease: Pkd2-Fpc complex is involved in autosomal recessive polycystic kidney disease (PKD).
Cell line: MDCK cells
Purification: anti bait coimmunoprecipitation
Reference: PMID 17283055

Subunits (3):
- PKD2 (polycystin 2, transient receptor potential cation channel): Polycystin 2, transient receptor potential cation channel
- PKHD1 (PKHD1 ciliary IPT domain containing fibrocystin/polyductin): PKHD1, fibrocystin/polyductin
- KIF3A (kinesin family member 3A): Kinesin-like protein
